A drug

[Properties]
  Formula: C27H31Br2ClN4O2
  Exact mass: 636.0502
  Mol weight: 638.82

[Efficacy]
  Antineoplastic, Farnesyltransferase inhibitor

[Diseases]
  Hutchinson-Gilford progeria syndrome
  Progeroid laminopathy (LMNA mutation, ZMPSTE24 mutation)

[Targets]
  FNT

[Pathways of the targets]
  Terpenoid backbone biosynthesis (hsa00900)

[Metabolism]
  Enzyme: CYP3A
  Transporter: ABCB1

[Interactions]
  CYP inhibition: CYP3A, CYP2C19
  Transporter inhibition: ABCB1, SLC47A1

[Class]
  Metabolizing enzyme substrate
  DG01633  CYP3A/CYP3A4 substrate
  Metabolizing enzyme inhibitor
  DG01933  CYP2C19 inhibitor
  DG02852  CYP3A/CYP3A4 inhibitor
  Transporter substrate
  DG01665  ABCB1 substrate
  Transporter inhibitor
  DG01622  ABCB1 inhibitor
  DG02864  SLC47A1 inhibitor

The drug described above: Lonafarnib (JAN/USAN/INN)
KEGG drug D04768
Also called: Zokinvy (TN)

[Classification]
  Anatomical Therapeutic Chemical (ATC) classification > A ALIMENTARY TRACT AND METABOLISM > A16 OTHER ALIMENTARY TRACT AND METABOLISM PRODUCTS > A16A OTHER ALIMENTARY TRACT AND METABOLISM PRODUCTS > A16AX Various alimentary tract and metabolism products > A16AX20 Lonafarnib
  USP drug classification > Genetic, Enzyme, or Protein Disorder: Replacement, Modifiers, Treatment > Lonafarnib
  Therapeutic category of drugs in Japan > 3  Agents affecting metabolism > 39  Other agents affecting metabolism > 399  Miscellaneous > 3999  Others
  Drug groups > Metabolizing enzyme substrate > DG01633  CYP3A/CYP3A4 substrate
  Drug groups > Metabolizing enzyme inhibitor > DG01933  CYP2C19 inhibitor
  Drug groups > Metabolizing enzyme inhibitor > DG02852  CYP3A/CYP3A4 inhibitor
  Drug groups > Transporter substrate > DG01665  ABCB1 substrate
  Drug groups > Transporter inhibitor > DG01622  ABCB1 inhibitor
  Drug groups > Transporter inhibitor > DG02864  SLC47A1 inhibitor
  Target-based classification of drugs > Enzymes > Transferases (EC2) > Alkyl/Aryl transferases > FNT
  New drug approvals in the USA [br08319.html] > New molecular entities and new therapeutic biological products
  New drug approvals in Europe [br08329.html] > European public assessment reports (EPAR) authorised medicine
  New drug approvals in Japan [br08318.html] > Drugs with new active ingredients
  New drug approvals in the USA, Europe and Japan [br08328.html] > Approval dates by FDA, EMA and PMDA
  Drug metabolizing enzymes and transporters [br08309.html] > Drug metabolizing enzymes
  Drug metabolizing enzymes and transporters [br08309.html] > Drug transporters
  Pharmacogenomic biomarkers [br08341.html] > Germline mutations in genetic disorder treatments

[Comment]
  Therapeutic category: 3999
  ATC code: A16AX20
  Product: D04768<JP/US>

[Cross-references]
  CAS: 193275-84-2
  PubChem: 47206583
  PDB-CCD: 336[PDBj]
  LigandBox: D04768
